MNXR197725: O16 antigen (flippase, cytoplasm to periplasm)

Reaction: O16 antigen undecaprenyl diphosphate (MNXM1371990) [side 1] = O16 antigen undecaprenyl diphosphate (MNXM1371990) [side 2]
Mass and charge balanced. Transport between compartments.
Compounds:
- O16 antigen undecaprenyl diphosphate (MNXM1371990; biggM:o16aund), C89H145NO32P2, charge -2, SMILES CC(=O)NC1C(OP(=O)([O-])OP(=O)([O-])OCC=C(C)CCC=C(C)CCC=C(C)CCC=C(C)CCC=C(C)CCC=C(C)CCC=C(C)CCC=C(C)CCC=C(C)CCC=C(C)CCC=C(C)C)OC(COC2OC(CO)C(O)C(O)C2O)C(O)C1OC1OC(C)C(O)C(OC2OC(COC3OC(C(O)CO)C(O)C3O)C(O)C(O)C2O)C1OC(C)=O

The same reaction in each source database:
- BiGG O16AUNDtpp (O16 antigen (flippase, cytoplasm to periplasm)): O16 antigen undecaprenyl diphosphate [periplasm] = O16 antigen undecaprenyl diphosphate [cytosol]
